1-(4-(6-bromobenzo(1,3)dioxol-5-yl)-3a,4,5,9b-tetrahydro-3H-cyclopenta(c)quinolin-8-yl)ethanone
Danio rerio, Comparative Toxicogenomics Database, MeSH C517943

1-(4-(6-bromobenzo(1,3)dioxol-5-yl)-3a,4,5,9b-tetrahydro-3H-cyclopenta(c)quinolin-8-yl)ethanone results in increased phosphorylation of protein:
- rps6 (PMID 30641053)

Interactions in context:
- GPER1 protein affects the reaction [1-(4-(6-bromobenzo(1,3)dioxol-5-yl)-3a,4,5,9b-tetrahydro-3H-cyclopenta(c)quinolin-8-yl)ethanone results in increased phosphorylation of RPS6 protein] (PMID 30641053)
- GPER1 protein affects the susceptibility to 1-(4-(6-bromobenzo(1,3)dioxol-5-yl)-3a,4,5,9b-tetrahydro-3H-cyclopenta(c)quinolin-8-yl)ethanone (PMID 30641053)
- [Quinolines binds to and results in decreased activity of GPER1 protein] which results in decreased susceptibility to 1-(4-(6-bromobenzo(1,3)dioxol-5-yl)-3a,4,5,9b-tetrahydro-3H-cyclopenta(c)quinolin-8-yl)ethanone (PMID 21984484)
- MTOR protein affects the reaction [1-(4-(6-bromobenzo(1,3)dioxol-5-yl)-3a,4,5,9b-tetrahydro-3H-cyclopenta(c)quinolin-8-yl)ethanone results in increased phosphorylation of RPS6 protein] (PMID 30641053)

Effects on cell and tissue processes:
- 1-(4-(6-bromobenzo(1,3)dioxol-5-yl)-3a,4,5,9b-tetrahydro-3H-cyclopenta(c)quinolin-8-yl)ethanone results in increased cAMP biosynthetic process, in Oocytes (PMID 26490843)
- [1-(4-(6-bromobenzo(1,3)dioxol-5-yl)-3a,4,5,9b-tetrahydro-3H-cyclopenta(c)quinolin-8-yl)ethanone affects mitotic cell cycle process] which results in increased G2/M transition of mitotic cell cycle, in Hepatocytes (PMID 30641053)
- 4-(6-bromo-1,3-benzodioxol-5-yl)-3a,4,5,9b-3H-cyclopenta(c)quinoline inhibits the reaction [[1-(4-(6-bromobenzo(1,3)dioxol-5-yl)-3a,4,5,9b-tetrahydro-3H-cyclopenta(c)quinolin-8-yl)ethanone affects mitotic cell cycle process] which results in increased G2/M transition of mitotic cell cycle], in Hepatocytes (PMID 30641053)
- 1-(4-(6-bromobenzo(1,3)dioxol-5-yl)-3a,4,5,9b-tetrahydro-3H-cyclopenta(c)quinolin-8-yl)ethanone results in increased hepatocyte proliferation, in Hepatocytes (PMID 30641053)
- 1-(4-(6-bromobenzo(1,3)dioxol-5-yl)-3a,4,5,9b-tetrahydro-3H-cyclopenta(c)quinolin-8-yl)ethanone affects mitotic cell cycle process, in Hepatocytes (PMID 30641053)
- [1-(4-(6-bromobenzo(1,3)dioxol-5-yl)-3a,4,5,9b-tetrahydro-3H-cyclopenta(c)quinolin-8-yl)ethanone affects mitotic cell cycle process] which results in increased mitotic S phase, in Hepatocytes (PMID 30641053)
- 1-(4-(6-bromobenzo(1,3)dioxol-5-yl)-3a,4,5,9b-tetrahydro-3H-cyclopenta(c)quinolin-8-yl)ethanone results in decreased oocyte maturation, in Oocytes (PMID 26490843)
- RTKI cpd inhibits the reaction [1-(4-(6-bromobenzo(1,3)dioxol-5-yl)-3a,4,5,9b-tetrahydro-3H-cyclopenta(c)quinolin-8-yl)ethanone results in decreased oocyte maturation], in Oocytes (PMID 26490843)
- 1-(4-(6-bromobenzo(1,3)dioxol-5-yl)-3a,4,5,9b-tetrahydro-3H-cyclopenta(c)quinolin-8-yl)ethanone results in increased positive regulation of heart rate, in Embryo, Nonmammalian (PMID 29065151)
- G36 compound inhibits the reaction [1-(4-(6-bromobenzo(1,3)dioxol-5-yl)-3a,4,5,9b-tetrahydro-3H-cyclopenta(c)quinolin-8-yl)ethanone results in increased positive regulation of heart rate], in Embryo, Nonmammalian (PMID 29065151)
- GPER1 protein affects the reaction [1-(4-(6-bromobenzo(1,3)dioxol-5-yl)-3a,4,5,9b-tetrahydro-3H-cyclopenta(c)quinolin-8-yl)ethanone results in increased positive regulation of heart rate], in Embryo, Nonmammalian (PMID 29065151)
